Organism: Xanthomonas campestris pv. campestris (strain ATCC 33913 / DSM 3586 / NCPPB 528 / LMG 568 / P 25)

Sub-pathway: L-serine from 3-phospho-D-glycerate
Step 2 of 3: Phosphoserine aminotransferase, gene serC (XCC1589), UniProt Q8PA97, EC 2.6.1.52
  O-phospho-L-serine + 2-oxoglutarate = 3-phosphooxypyruvate + L-glutamate [RHEA:14329]
  4-(phosphooxy)-L-threonine + 2-oxoglutarate = (R)-3-hydroxy-2-oxo-4-phosphooxybutanoate + L-glutamate [RHEA:16573]
  Cofactors: pyridoxal 5'-phosphate
  Location: Cytoplasm
  Function: Catalyzes the reversible conversion of 3-phosphohydroxypyruvate to phosphoserine and of 3-hydroxy-2-oxo-4-phosphonooxybutanoate to phosphohydroxythreonine.
  Evidence for the pathway: by sequence model

Pathway: L-serine biosynthesis (amino-acid biosynthesis) in Xanthomonas campestris pv. campestris (strain ATCC 33913 / DSM 3586 / NCPPB 528 / LMG 568 / P 25).
